Interleukin-1/Toll-Like Receptor-Induced Nuclear Factor Kappa B Signaling Participates in Intima Hyperplasia after Carotid Artery Balloon Injury in Goto-Kakizaki Rats: A Potential Target Therapy Pathway
Interleukin-1/Toll-Like Receptor-Induced Nuclear Factor Kappa B Signaling Participates in Intima Hyperplasia after Carotid Artery Balloon Injury in Goto-Kakizaki Rats: A Potential Target Therapy Pathway. Xiaotian Zhang, et al. PLoS One. 2014;9(8):e103794. PMC4118962, F1

After the stimulation, IL-1R/TLR recruits adaptor molecule myeloid differentiation factor 88(MyD88) to their TIR domain, which further recruits and activates IRAK4. Then IRAK4, TRAF6 and IRAKs combine into a complex. After the coalition of Pellino2 and TAK1, the new complex is divided into at least two parts: complex including TAK1, activating NFκB through IκBα phosphorylation and degradation, and complex including IRAK4 which phosphorylates p38 and binds to the ARE-binding proteins like HuR and c-Myc. Two complexes both promote the release of cytokines and chemokines like IL-6 to further promote inflammation response. During the process EMR1 keeps growing.

Text mining of the figure suggests these Homo sapiens genes: IRAK4, IRAK2, MYD88, TRAF6, TAB2
